Candidate Homo sapiens genes, from OCR of the figure and alias matching: ADCY3, ADCY1, CASP14, ADCY5, ADCY10, SUMO2, NFKB1, ADCY2, ADCY8, RXRB, ADCY4, ABCB11, RXRA, RXRG, NR0B2, ADCY7, ADCY6, NCOR2, NR1H4, ADCY9

Caption: Under normal conditions, a fraction of agonist-activated FXR is modified by SUMO2 at K277 by the E3 SUMO ligase PIASy and regulates an anti-inflammatory transcriptional pathway in response to inflammatory signaling. SUMO2-FXR increases its interaction with NF-κB and SMRT and blocks its interaction with RXRα, which results in selective trans-repression of inflammatory genes without entering transcriptional pathway regulating FXR/RXRα target genes (left). In contrast, in diet-induced obese mice, FXR is highly and constitutively acetylated at K217, which inhibits SUMO2 modification at K277, at least in part, by blocking its interaction with PIASy and results in diminished SUMO2-dependent anti-inflammatory action (right).
Paper: A dysregulated acetyl/SUMO switch of FXR promotes hepatic inflammation in obesity. Dong-Hyun Kim, et al. EMBO J. 2015 Jan 13;34(2):184-199. PMC4337071, F8
Pathway figure: Dysregulated acetyl/SUMO switch of FXR promotes hepatic inflammation in obesity
